One subsystem of Sco-GEM, a genome-scale metabolic model of Streptomyces coelicolor A3(2): 2 reactions and 1 gene.
The model file names no subsystems; reactions are grouped by the subsystem or pathway that their identifiers have in BiGG, VMH, KEGG or MetaCyc, so a group may be only a fragment of its pathway.

reaction | equation | compartment | EC | gene rule | PMID
O-[5-(oxidonitroso)-4-oxocyclohex-2-en-1-ylidenenitroso]oxidanidolate reductase | Reduced-Factor-F420 + 2 H+ + O-[5-(oxidonitroso)-4-oxocyclohex-2-en-1-ylidenenitroso]oxidanidolate → 2,4-dinitrocyclohexan-1-one + Oxidized-Factor-F420 | cytoplasm | - | G_SCO1453 | -
O-[3-nitro-5-(oxidonitroso)-4-oxocyclohex-2-en-1-ylidenenitroso]oxidanidolate reductase | Reduced-Factor-F420 + O-[3-nitro-5-(oxidonitroso)-4-oxocyclohex-2-en-1-ylidenenitroso]oxidanidolate → O-[5-(hydroxynitroso)-3-(oxidonitroso)-2-oxocyclohexylidenenitroso]oxidanidolate + Oxidized-Factor-F420 | cytoplasm | - | G_SCO1453 | -

Subsystem: 2,4,6-trinitrophenol and 2,4-dinitrophenol degradation